Reaction: 2-Aminobenzoyl-GIKAG-3-nitrotyrosine + H2O <-> 2-Aminobenzoyl-GIK + AG-3-nitrotyrosine (SABIO-RK)

Streptococcus pyogenes: streptopain (EC 3.4.22.10), speB (P0C0J0). Source: Substrate specificity of the streptococcal cysteine protease (PMID 11553627).
  2-Aminobenzoyl-GIKAG-3-nitrotyrosine + H2O => AG-3-nitrotyrosine + 2-Aminobenzoyl-GIK
  values for wildtype, pH 7.0: kcat/Km(2-Aminobenzoyl-GIKAG-3-nitrotyrosine) 1.9e+05 M^-1 s^-1